Reaction catalysed:
- 4-(gamma-L-glutamylamino)butanal + NAD(+) + H2O = 4-(gamma-L-glutamylamino)butanoate + NADH + 2 H(+)
- 4-(gamma-L-glutamylamino)butanal + NADP(+) + H2O = 4-(gamma-L-glutamylamino)butanoate + NADPH + 2 H(+)
Rhea reactions: 4-(gamma-L-glutamylamino)butanal + NADP(+) + H2O = 4-(gamma-L-glutamylamino)butanoate + NADPH + 2 H(+) (RHEA:28410); 4-(gamma-L-glutamylamino)butanal + NAD(+) + H2O = 4-(gamma-L-glutamylamino)butanoate + NADH + 2 H(+) (RHEA:42340)
Pathways recorded on its proteins:
- Amine and polyamine degradation; putrescine degradation; 4-aminobutanoate from putrescine (1)
- Amine and polyamine degradation; putrescine degradation; 4-aminobutanoate from 4-aminobutanal (1)

Swiss-Prot proteins (1 in 1 organisms):
- Escherichia coli (strain K12): puuC (P23883)

This is EC 1.2.1.99, 4-(gamma-glutamylamino)butanal dehydrogenase.
Class: Oxidoreductases (EC 1.-.-.-) > Acting on the aldehyde or oxo group of donors (EC 1.2.-.-) > With NAD(+) or NADP(+) as acceptor (EC 1.2.1.-)
Comments:
- The enzyme, characterized from the bacterium Escherichia coli, is involved in a putrescine catabolic pathway.
- It has a broad substrate range, and can also catalyze the activities of EC 1.2.1.19 and EC 1.2.1.24.
